Curated chemical-gene interactions, Comparative Toxicogenomics Database
Organism: Rattus norvegicus

The compound results in increased expression of protein:
- ABCB1, Abcc1, Abcc2 (PMID 18473823)

The compound results in decreased activity of protein:
- Aadat, Kyat1 (PMID 16765940)

Interactions in context:
- Amino Acids, Peptides, and Proteins inhibits the reaction [the compound results in increased expression of ABCB1 protein] (PMID 18473823)

Compound: Tiagabine (MeSH D000078308)
